Relations of Homo sapiens SNORD38A in Comparative Toxicogenomics Database, through Pathway Commons

SNORD38A is affected by (-)-epigallocatechin 3-gallate [PMID 22079256]; DDT [PMID 25014179]; Resveratrol [PMID 23557933]; benzo[a]pyrene [PMID 27901495]; potassium chromate [PMID 22079256].